Reaction: N-formimidoyl-L-glutamate [side 1] = N-formimidoyl-L-glutamate [side 2]
Mass and charge balanced. Transport between compartments.

The same reaction in each source database:
- BiGG: N-Formimidoyl-L-glutamate [model boundary] = N-Formimidoyl-L-glutamate [extracellular]
- BiGG: N-Formimidoyl-L-glutamate [extracellular] = N-Formimidoyl-L-glutamate [cytosol]
- VMH: N-Formimidoyl-L-glutamate [cytosol] => N-Formimidoyl-L-glutamate [extracellular]

Names: Exchange of N-Formimidoyl-L-Glutamate; Transport of N-Formimidoyl-L-Glutamate

Source identifiers: BiGG EX_forglu_e, BiGG FORGLUt, VMH FORGLUt
MetaNetX MNXR156756
